Signaling by EGFR
Signed pathway graph from Reactome. Organism: Homo sapiens.

- ATP activates or gives rise to (+) EGF:Phospho-EGFR (Y992, Y1068, Y1086, Y1148, Y1173) dimer; ADP
- ADAM metalloprotease:Zinc cofactor activates or gives rise to (+) EGF
- EGF activates or gives rise to (+) EGF
- EGF:EGFR is a complex of LRIG1, EGF, EGFR
- EGF:EGFR dimer is a complex of EGF:EGFR
- EGF:EGFR dimer activates or gives rise to (+) EGF:Phospho-EGFR (Y992, Y1068, Y1086, Y1148, Y1173) dimer; ADP
- UniProt:P12931-1 SRC subunit 2 536 2-536 activates or gives rise to (+) ADP

Genes (4): EGF, EGFR, LRIG1, SRC